FAM3C2P (Homo sapiens): relations recorded in Comparative Toxicogenomics Database

FAM3C2P is affected by acrylamide [PMID 32763439]; all-trans-retinoic acid [PMID 33167477]; cadmium atom [PMID 35301059].